Pathway figure: A model of thymic differentiation
Paper: Two distinct pathways of positive selection for thymocytes. Koichi Akashi, et al. Proc Natl Acad Sci U S A. 1998 Mar 3;95(5):2486-2491. PMC19384, F10
Automatic matches of the figure's words to Homo sapiens gene names (unchecked): CD4, IL7R, CDA
Automatic matches of the figure's words to Mus musculus gene names (unchecked): Cd4, Il7r, Cda

Caption: A model of thymic differentiation. In this model, DPint TCRloc-Kit+ cells begin the process of self-MHC recognition; successful recognition propels these cells along c-Kit+ maturation path to CD4 and CD8 SP cells maintaining IL-7R and Bcl-2 () (along the lines depicted on the top). Curved arrows indicate cells in the mitotic cycle. DPintTCRloc-Kit+ cells that fail positive selection (and also DPloTCR−/lo blasts) can enter the c-Kit−pathway by down-regulating c-Kit, IL-7R, and Bcl-2, and up-regulating CD4 and CD8 to become DPhi blast cells. Within the DPhiTCRloc-Kit− blast cell population, alternative TCRα rearrangement can occur. The majority of such cells again fail positive selection, become small DPhiTCRloc-Kit−IL-7R− (Bcl-2−) cells that die by neglect (). A subset of DPhiTCRloc-Kit− cells that have gained TCRα/β receptor that are self-MHC-restricted enter the c-Kit−IL-7R+ maturation pathway up-regulating Bcl-2 (), and differentiate mainly to CD4 SP cells (the middle horizontal sequences). IL-7R principally signals survival of cells on both pathways through up-regulating (at least) Bcl-2 ().
